Reaction: NAD+ + H2O + Methylimidazole acetaldehyde <-> NADH + H+ + Methylimidazoleacetic acid (SABIO-RK)